Organism: Histophilus somni (strain 2336) (Haemophilus somnus)

Sub-pathway: dimethylallyl diphosphate from (2E)-4-hydroxy-3-methylbutenyl diphosphate
Step 1 of 1: 4-hydroxy-3-methylbut-2-enyl diphosphate reductase, gene ispH (HSM_0050), UniProt B0UV08, EC 1.17.7.4
  isopentenyl diphosphate + 2 oxidized [2Fe-2S]-[ferredoxin] + H2O = (2E)-4-hydroxy-3-methylbut-2-enyl diphosphate + 2 reduced [2Fe-2S]-[ferredoxin] + 2 H(+) [RHEA:24488]
  dimethylallyl diphosphate + 2 oxidized [2Fe-2S]-[ferredoxin] + H2O = (2E)-4-hydroxy-3-methylbut-2-enyl diphosphate + 2 reduced [2Fe-2S]-[ferredoxin] + 2 H(+) [RHEA:24825]
  Cofactors: [4Fe-4S] cluster
  Evidence for the pathway: by sequence model

Pathway: dimethylallyl diphosphate biosynthesis (isoprenoid biosynthesis) in Histophilus somni (strain 2336) (Haemophilus somnus).
